Left side:
- N-tetracosanoyl-sphing-4-enine [N-tetracosanoylsphingosine]: CHEBI:72965; formula C42H83NO3, charge 0; SMILES CCCCCCCCCCCCC/C=C/[C@@H](O)[C@H](CO)NC(=O)CCCCCCCCCCCCCCCCCCCCCCC
- H2O [water]: CHEBI:15377; formula H2O, charge 0; SMILES O
Right side:
- tetracosanoate: CHEBI:31014; formula C24H47O2, charge -1; SMILES CCCCCCCCCCCCCCCCCCCCCCCC(=O)[O-]
- sphing-4-enine [sphingosine(1+)]: CHEBI:57756; formula C18H38NO2, charge 1; SMILES CCCCCCCCCCCCC/C=C/[C@@H](O)[C@@H]([NH3+])CO
Reaction SMILES (left to right): CCCCCCCCCCCCC/C=C/[C@@H](O)[C@H](CO)NC(=O)CCCCCCCCCCCCCCCCCCCCCCC.[H]O[H]>>CCCCCCCCCCCCCCCCCCCCCCCC(=O)[O-].CCCCCCCCCCCCC/C=C/[C@@H](O)[C@@H]([NH3+])CO
Status: approved, chemically balanced.

Enzymes curated in Swiss-Prot (6 proteins, 4 organisms):
- Homo sapiens (Human): ACER2, Alkaline ceramidase 2 (Q5QJU3; physiological direction left-to-right; experimental; PMID:16940153, PMID:20089856); ACER1, Alkaline ceramidase 1 (Q8TDN7; physiological direction left-to-right; experimental; PMID:17713573)
- Mycobacterium tuberculosis (strain ATCC 25618 / H37Rv): Rv0669c, Neutral ceramidase (O06769; experimental; PMID:20139604)
- Danio rerio (Zebrafish) (Brachydanio rerio): acer1, Alkaline ceramidase 1 (Q568I2; physiological direction left-to-right; by similarity)
- Mus musculus (Mouse): Acer1, Alkaline ceramidase 1 (Q8R4X1; physiological direction left-to-right; by similarity); Acer2, Alkaline ceramidase 2 (Q8VD53; physiological direction left-to-right; by similarity)

Literature: PMID:20089856, PMID:17713573, PMID:20139604

These participants make up RHEA:41283: N-tetracosanoyl-sphing-4-enine + H2O = tetracosanoate + sphing-4-enine
Gene Ontology function: GO:0017040 N-acylsphingosine amidohydrolase activity
Specific form of: an N-acylsphing-4-enine + H2O = sphing-4-enine + a fatty acid (RHEA:20856)
